# Targets of AFT1

Organism: Saccharomyces cerevisiae S288C
Source: Saccharomyces Genome Database

Targets (132):
- YNCG0029C (tK(UUU)G2), tRNA-Lys: chromatin immunoprecipitation-chip
- YNCB0013W (tQ(UUG)B), tRNA-Gln: microarray RNA expression level
- YAL004W: microarray RNA expression level
- RCR1 (YBR005W), Rcr1p: microarray RNA expression level
- RFS1 (YBR052C), flavodoxin-like fold family protein: microarray RNA expression level
- MRX18 (YBR056W), 17-beta-hydroxysteroid dehydrogenase-like protein: microarray RNA expression level
- UBC4 (YBR082C), E2 ubiquitin-conjugating protein UBC4: microarray RNA expression level
- ATG42 (YBR139W), carboxypeptidase C: microarray RNA expression level
- EHT1 (YBR177C), medium-chain fatty acid ethyl ester synthase/esterase: microarray RNA expression level
- FTH1 (YBR207W), Fth1p: chromatin immunoprecipitation-chip
- OM14 (YBR230C), Om14p: microarray RNA expression level
- GLK1 (YCL040W), glucokinase: microarray RNA expression level
- HSP30 (YCR021C), Hsp30p: chromatin immunoprecipitation-chip; microarray RNA expression level
- GPD1 (YDL022W), glycerol-3-phosphate dehydrogenase (NAD(+)) GPD1: microarray RNA expression level
- YDL023C: microarray RNA expression level
- GLT1 (YDL171C), glutamate synthase (NADH): microarray RNA expression level
- YDR034C-D, gag-pol fusion protein: microarray RNA expression level
- YDR154C: microarray RNA expression level
- HSP42 (YDR171W), heat shock protein HSP42: microarray RNA expression level
- AHA1 (YDR214W), Aha1p: microarray RNA expression level
- CCC2 (YDR270W), Cu(2+)-transporting P-type ATPase CCC2: chromatin immunoprecipitation-chip
- FIT1 (YDR534C), Fit1p: microarray RNA expression level
- PRB1 (YEL060C), proteinase B: chromatin immunoprecipitation-chip
- SIT1 (YEL065W), siderophore transporter: chromatin immunoprecipitation-chip; microarray RNA expression level
- YER079W, uncharacterized protein: microarray RNA expression level
- FTR1 (YER145C), high-affinity iron permease FTR1: chromatin immunoprecipitation-chip
- LSM5 (YER146W), RNA-binding protein LSM5: chromatin immunoprecipitation-chip
- AGA2 (YGL032C), Aga2p: microarray RNA expression level
- HOP2 (YGL033W), Hop2p: microarray RNA expression level
- YGL039W, carbonyl reductase (NADPH-dependent): microarray RNA expression level
- OLE1 (YGL055W), stearoyl-CoA 9-desaturase: chromatin immunoprecipitation-chip; microarray RNA expression level
- SDS23 (YGL056C), Sds23p: chromatin immunoprecipitation-chip
- AFT1 (YGL071W), DNA-binding transcription factor AFT1: chromatin immunoprecipitation-chip
- GTS1 (YGL181W), Gts1p: chromatin immunoprecipitation-chip
- MND1 (YGL183C), Mnd1p: chromatin immunoprecipitation-chip
- CLB1 (YGR108W), B-type cyclin CLB1: chromatin immunoprecipitation-chip
- FHN1 (YGR131W), Fhn1p: microarray RNA expression level
- KEL2 (YGR238C), Kel2p: chromatin immunoprecipitation-chip
- MTM1 (YGR257C), Mtm1p: chromatin immunoprecipitation-chip
- AIM17 (YHL021C), Aim17p: microarray RNA expression level
- VMR1 (YHL035C), putative ATP-binding cassette multidrug transporter VMR1: chromatin immunoprecipitation-chip
- ARG4 (YHR018C), argininosuccinate lyase ARG4: microarray RNA expression level
- AIM46 (YHR199C), Aim46p: chromatin immunoprecipitation-chip
- RPN10 (YHR200W), proteasome regulatory particle base subunit RPN10: chromatin immunoprecipitation-chip
- BAR1 (YIL015W), aspartyl protease BAR1: microarray RNA expression level
- AYR1 (YIL124W), acylglycerone-phosphate reductase: microarray RNA expression level
- KGD1 (YIL125W), alpha-ketoglutarate dehydrogenase KGD1: microarray RNA expression level
- LYS1 (YIR034C), saccharopine dehydrogenase (NAD+, L-lysine-forming): microarray RNA expression level
- RNR2 (YJL026W), ribonucleotide-diphosphate reductase subunit RNR2: microarray RNA expression level
- ACO2 (YJL200C), aconitate hydratase ACO2: microarray RNA expression level
- APL1 (YJR005W), Apl1p: microarray RNA expression level
- ILV3 (YJR016C), dihydroxy-acid dehydratase ILV3: microarray RNA expression level
- SSC1 (YJR045C), Hsp70 family ATPase SSC1: microarray RNA expression level
- UGP1 (YKL035W), UTP glucose-1-phosphate uridylyltransferase: microarray RNA expression level
- PHD1 (YKL043W), Phd1p: microarray RNA expression level
- CWP1 (YKL096W), Cwp1p: microarray RNA expression level
- CWP2 (YKL096W-A), Cwp2p: microarray RNA expression level
- YKL097C, uncharacterized protein: microarray RNA expression level
- HSL1 (YKL101W), protein kinase HSL1: chromatin immunoprecipitation-chip
- APE1 (YKL103C), metalloaminopeptidase APE1: chromatin immunoprecipitation-chip; microarray RNA expression level
- SDH3 (YKL141W), succinate dehydrogenase cytochrome b subunit SDH3: microarray RNA expression level
- ZRT3 (YKL175W), Zn(2+) transporter ZRT3: chromatin immunoprecipitation-chip
- LST4 (YKL176C), Lst4p: chromatin immunoprecipitation-chip
- MRS4 (YKR052C), Fe(2+) transporter: chromatin immunoprecipitation-chip
- YSR3 (YKR053C), sphinganine kinase YSR3: microarray RNA expression level
- ECM4 (YKR076W), S-glutathionyl-(chloro)hydroquinone reductase: microarray RNA expression level
- SSA2 (YLL024C), Hsp70 family chaperone SSA2: microarray RNA expression level
- HSP104 (YLL026W), chaperone ATPase HSP104: microarray RNA expression level
- TOS4 (YLR183C), Tos4p: microarray RNA expression level
- NCW2 (YLR194C), Ncw2p: microarray RNA expression level
- HMX1 (YLR205C), Hmx1p: chromatin immunoprecipitation-chip
- ENT2 (YLR206W), epsin: chromatin immunoprecipitation-chip
- CPR6 (YLR216C), peptidylprolyl isomerase CPR6: microarray RNA expression level
- HSP60 (YLR259C), chaperone ATPase HSP60: microarray RNA expression level
- ACO1 (YLR304C), aconitate hydratase ACO1: microarray RNA expression level
- CAR2 (YLR438W), ornithine-oxo-acid transaminase: microarray RNA expression level
- TSL1 (YML100W), trehalose 6-phosphate synthase/phosphatase complex subunit: microarray RNA expression level
- SOK2 (YMR016C), Sok2p: chromatin immunoprecipitation-chip
- SPO20 (YMR017W), Spo20p: chromatin immunoprecipitation-chip
- ARA2 (YMR041C), D-arabinose 1-dehydrogenase (NAD(P)(+)) ARA2: microarray RNA expression level
- YMR051C, gag protein: microarray RNA expression level
- FET3 (YMR058W), ferroxidase FET3: microarray RNA expression level
- ARG7 (YMR062C), glutamate N-acetyltransferase: microarray RNA expression level
- LAF1 (YMR102C), Laf1p: microarray RNA expression level
- NDE1 (YMR145C), NADH-ubiquinone reductase (H(+)-translocating) NDE1: microarray RNA expression level
- DDR48 (YMR173W), DNA damage-responsive protein 48: microarray RNA expression level
- YMR173W-A: microarray RNA expression level
- MMT1 (YMR177W), Mmt1p: chromatin immunoprecipitation-chip
- HSC82 (YMR186W), Hsp90 family chaperone HSC82: microarray RNA expression level
- YMR316C-A, uncharacterized protein: microarray RNA expression level
- DIA1 (YMR316W), Dia1p: microarray RNA expression level
- SIS1 (YNL007C), type II HSP40 co-chaperone SIS1: microarray RNA expression level
- YDJ1 (YNL064C), type I HSP40 co-chaperone YDJ1: microarray RNA expression level
- YGP1 (YNL160W), Ygp1p: microarray RNA expression level
- ZWF1 (YNL241C), glucose-6-phosphate dehydrogenase: chromatin immunoprecipitation-chip
- ATX1 (YNL259C), copper metallochaperone ATX1: chromatin immunoprecipitation-chip
- LTO1 (YNL260C), ribosome biosynthesis protein LTO1: chromatin immunoprecipitation-chip
- LYP1 (YNL268W), lysine permease: chromatin immunoprecipitation-chip
- ALP1 (YNL270C), arginine permease ALP1: chromatin immunoprecipitation-chip
- RFA2 (YNL312W), Rfa2p: microarray RNA expression level
- AGA1 (YNR044W), Aga1p: microarray RNA expression level
- LYS9 (YNR050C), saccharopine dehydrogenase (NADP+, L-glutamate-forming): microarray RNA expression level
- FRE4 (YNR060W), ferric-chelate reductase: chromatin immunoprecipitation-chip
- IZH2 (YOL002C), PAQR-type receptor: microarray RNA expression level
- YOL014W, uncharacterized protein: microarray RNA expression level
- CMK2 (YOL016C), calmodulin-dependent protein kinase CMK2: microarray RNA expression level
- IZH4 (YOL101C), Izh4p: microarray RNA expression level
- ENB1 (YOL158C), Enb1p: microarray RNA expression level
- STI1 (YOR027W), Hsp90 cochaperone STI1: microarray RNA expression level
- TMC1 (YOR052C), Tmc1p: microarray RNA expression level
- CYT1 (YOR065W), ubiquinol--cytochrome-c reductase catalytic subunit CYT1: microarray RNA expression level
- RCN2 (YOR220W), Rcn2p: microarray RNA expression level
- YOR225W: microarray RNA expression level
- ISU2 (YOR226C), putative iron-binding protein ISU2: microarray RNA expression level
- WTM1 (YOR230W), transcriptional modulator: microarray RNA expression level
- TPO4 (YOR273C), Tpo4p: microarray RNA expression level
- MBF1 (YOR298C-A), multiprotein-bridging factor 1: microarray RNA expression level
- COT1 (YOR316C), metal cation transporter COT1: chromatin immunoprecipitation-chip
- YOR316C-A, uncharacterized protein: chromatin immunoprecipitation-chip
- FAA1 (YOR317W), long-chain fatty acid-CoA ligase FAA1: chromatin immunoprecipitation-chip; microarray RNA expression level
- FIT2 (YOR382W), Fit2p: microarray RNA expression level
- YOR385W, uncharacterized protein: microarray RNA expression level
- LSP1 (YPL004C), lipid-binding protein LSP1: microarray RNA expression level
- CIP1 (YPL014W), Cip1p: microarray RNA expression level
- ALD6 (YPL061W), aldehyde dehydrogenase (NADP(+)) ALD6: microarray RNA expression level
- ISU1 (YPL135W), iron-binding protein ISU1: chromatin immunoprecipitation-chip
- GIP3 (YPL137C), protein phosphatase regulator GIP3: chromatin immunoprecipitation-chip
- PRM4 (YPL156C), pheromone-regulated protein PRM4: chromatin immunoprecipitation-chip
- HSP82 (YPL240C), Hsp90 family chaperone HSP82: microarray RNA expression level
- YPL277C, uncharacterized protein: microarray RNA expression level
- CTR1 (YPR124W), high-affinity Cu transporter CTR1: chromatin immunoprecipitation-chip
- SUE1 (YPR151C), Sue1p: chromatin immunoprecipitation-chip

Regulator gene: YGL071W, DNA-binding transcription factor AFT1
